Organism: Homo sapiens
Category: Metabolic

Summary
Metabolites of Taurolidine are predicted with biotransformer.

Proteins
Cytochrome P450 3A4 (CYP3A4, P08684)

Compounds and other labels in the diagram
Liver

References
PMID 35536252

Pathway: Taurolidine Predicted Metabolism Pathway new (PW176142)